MNXR163573: ferruginol,[reduced NADPH---hemoprotein reductase]:oxygen oxidoreductase (sugiol forming)

Reaction: ferruginol (MNXM53319) + 2 [Reduced NADPH---hemoprotein reductase] (MNXM728239) + 2 O2 (MNXM735438) = 2 [Oxidized NADPH---hemoprotein reductase] (MNXM729103) + sugiol (MNXM745657) + 3 H2O (WATER)
Not balanced or not checked.
Compounds:
- ferruginol (MNXM53319; chebi:78274), C20H30O, charge 0, SMILES CC(C)C1=C(O)C=C2C(=C1)CC[C@H]1C(C)(C)CCC[C@]21C
- [Reduced NADPH---hemoprotein reductase] (MNXM728239; keggC:C03024)
- O2 (MNXM735438; chebi:15379), O2, charge 0, SMILES O=O
- [Oxidized NADPH---hemoprotein reductase] (MNXM729103; keggC:C03161)
- sugiol (MNXM745657; chebi:138961), C20H28O2, charge 0, SMILES CC(C)C1=CC2=C(C=C1O)[C@@]1(C)CCCC(C)(C)[C@@H]1CC2=O
- H2O (WATER; mnx:WATER), H2O, charge 0, SMILES [H]O[H]
EC numbers: 1.14.14.65 (sugiol synthase)

The same reaction in each source database:
- KEGG R11977 (ferruginol,[reduced NADPH---hemoprotein reductase]:oxygen oxidoreductase (sugiol forming)): Ferruginol + 2 [Reduced NADPH---hemoprotein reductase] + 2 Oxygen <=> Sugiol + 2 [Oxidized NADPH---hemoprotein reductase] + 3 H2O
